alpha-Chlorohydrin
Danio rerio, Comparative Toxicogenomics Database, MeSH D000517

Alpha-Chlorohydrin results in increased expression of mRNA:
- gata4, gfap, glsa, gria2b, mdm2, neurog1, nkx2-5, tbx2b, tbx5a, tp53 (PMID 39648561)

Alpha-Chlorohydrin results in decreased activity of protein:
- cat (PMID 39648561)

Alpha-Chlorohydrin results in decreased expression of mRNA:
- klf2a (PMID 39648561)

Effects on cell and tissue processes:
- alpha-Chlorohydrin results in increased apoptotic process, in Embryo, Nonmammalian (PMID 39648561)
- alpha-Chlorohydrin affects behavior, in Embryo, Nonmammalian (PMID 39648561)
- alpha-Chlorohydrin results in increased detection of oxidative stress, in Embryo, Nonmammalian (PMID 39648561)
- [alpha-Chlorohydrin results in increased detection of oxidative stress] which results in increased abundance of Reactive Oxygen Species, in Embryo, Nonmammalian (PMID 39648561)
- alpha-Chlorohydrin affects embryonic body morphogenesis, in Embryo, Nonmammalian (PMID 39648561)
- alpha-Chlorohydrin affects heart contraction, in Embryo, Nonmammalian, Heart (PMID 39648561)
- alpha-Chlorohydrin affects heart development, in Embryo, Nonmammalian, Heart (PMID 39648561)
- alpha-Chlorohydrin results in decreased locomotion involved in locomotory behavior, in Embryo, Nonmammalian (PMID 39648561)
- alpha-Chlorohydrin results in decreased superoxide dismutase activity, in Embryo, Nonmammalian (PMID 39648561)
